Pathway figure: Metabolite tryptophan from Bacillus amyloliquefaciens modulates the fungal TOR pathway, upregulating RPS6
Paper: A cross-kingdom metabolite signal: tryptophan from Bacillus amyloliquefaciens triggers Ophiocordyceps sinensis morphogenesis via the TOR-BRG1 pathway. Muhammad Zaryab Khalid, et al. Front Microbiol. 2026 Jun 01;17(NA). PMC13267341, F0

Caption: The metabolite tryptophan from Bacillus amyloliquefaciens modulates the fungal TOR pathway, upregulating RPS6. This modulates the transcription factor BRG1, which promotes UME6 and represses NRG1, initiating hyphal development. Key cell wall remodeling enzymes (CHS2, CHS3, FKS1) are also upregulated, supporting the blastospore-to-hypha transformation
